Farnesyl diphosphate biosynthesis in Mycobacterium bovis (strain ATCC BAA-935 / AF2122/97)

Class: Isoprenoid biosynthesis

Sub-pathway: farnesyl diphosphate from geranyl diphosphate and isopentenyl diphosphate
Member: (2E,6E)-farnesyl diphosphate synthase, gene BQ2027_MB3431C, UniProt P0A5H9, EC 2.5.1.10
  isopentenyl diphosphate + (2E)-geranyl diphosphate = (2E,6E)-farnesyl diphosphate + diphosphate [RHEA:19361]
  Cofactors: Mg(2+)
  Location: Cytoplasm
  Function: Catalyzes the condensation of isopentenyl pyrophosphate (IPP) with geranyl diphosphate (GPP) to yield (2E,6E)-farnesyl diphosphate (E,E-FPP). May be used for squalene and possibly sterol biosynthesis.
  Evidence for the pathway: by similarity
